1,6,7,8-tetrahydroxy-2-methylanthraquinone (cpd25764) in ModelSEED biochemistry

formula C15H9O6, charge -1, mass 286.0; SMILES Cc1ccc2c(O)c3c(c(O)c2c1O)=C([O-])C(=O)C(=O)C=3; InChIKey FOTRQIIVXXZOES-UHFFFAOYSA-M

MetaCyc CPD-9626

Formed in:
- 1,6,7-trihydroxy-2-methylanthraquinone => 1,6,7,8-tetrahydroxy-2-methylanthraquinone (rxn28425)
Consumed in:
- 1,6,7,8-tetrahydroxy-2-methylanthraquinone => 1,6,8-trihydroxy-7-methoxy-2-methylanthraquinone (rxn28426)